Causal activity model. Organism: Danio rerio.

1. activity of cdhr1a [mutant phenotype: PMID 33330480]
   is causally upstream of or within photoreceptor cell development [mutant phenotype: PMID 33330480]

Gene products: cdhr1a

Model: photoreceptor cell development enabled by cdhr1a Drer